Compound: Clotrimazole
KEGG compound C06922

Properties:
* Formula: C22H17ClN2
* Exact mass: 344.1080
* Mol weight: 344.83

Comment:
* Same as: D00282

Cross-references:
* CAS: 23593-75-1
* PubChem: 9139
* PDB-CCD: CL6[PDBj]
* NIKKAJI: J3.156I
